Pathway figure: TGFB signaling pathway regulated autophagy and EMT
Paper: Crosstalk between autophagy and epithelial-mesenchymal transition and its application in cancer therapy. Hong-Tao Chen, et al. Mol Cancer. 2019;18:101. PMC6533683, F8
Automatic matches of the figure's words to Homo sapiens gene names (unchecked): ATG5, ATG7, STAT3, SMAD2, SMAD3, CTNNB1, PDE4A
Automatic matches of the figure's words to Mus musculus gene names (unchecked): Atg5, Atg7, Stat3, ras, Smad2, Smad3, Ctnnb1, Pde4a

Caption: TGF-β signaling pathway regulated autophagy and EMT. Activation of TGF-β/Smad3 in epithelial cells triggers EMT, and the activation of TGF-β/Smad2 signaling pathway also stimulates EMT. Moreover, TGF-β1 induces EMT and cancer metastasis by directly targeting the cytoplasmic domain of E-cadherin (CDH1) and activating WNT/β-catenin signaling. Sometimes, TGF-β cooperates with synergistic factors to induce EMT, such as Ras. Once TGF-β is stimulated, EMT-related transcription factor STAT3 interacts with Ras, which induces SNAIL expression and promotes EMT. Naturally, TGF-β can stimulate the expression of mRNA transcripts of several autophagy-related genes, such as Beclin-1, Atg5, Atg7, and death-associated protein kinase (Dapk), and it induces accumulation of autophagosomes and activation of autophagic flux, which potentiates the induction of the autophagy. It is worthy that autophagy induces TGF-β1 expression and TGF-β1-dependent EMT via triggering cAMP/PKA/CREB signaling, which relies on autophagy-dependent phosphodiesterase 4A (PDE4A) degradation
